MetaCyc pathway class: Sulfite Oxidation

ModelSEED biochemistry holds 11 reactions in this class.

Broader classes: Sulfur Compound Metabolism; Inorganic Nutrient Metabolism; Degradation/Utilization/Assimilation

Narrower classes: Sulfur Disproportionation

Pathways whose reactions all fall in this class (10):
- dissimilatory sulfate reduction I (to hydrogen sufide)) (4 reactions)
- sulfite oxidation I (1 reactions)
- sulfite oxidation II (2 reactions)
- sulfite oxidation III (2 reactions)
- sulfite oxidation IV (1 reactions)
- sulfite oxidation V (SoeABC) (1 reactions)
- sulfur disproportionation I (anaerobic) (2 reactions)
- superpathway of sulfur metabolism (Desulfocapsa sulfoexigens) (6 reactions)
- superpathway of thiosulfate metabolism (Desulfovibrio sulfodismutans) (5 reactions)
- thiosulfate disproportionation I (thiol-dependent) (1 reactions)